A non-canonical JAK-STAT pathway in IFN therapy of poxvirus infection and multiple sclerosis
The role of a non-canonical JAK-STAT pathway in IFN therapy of poxvirus infection and multiple sclerosis. Chulbul M Ahmed, et al. JAKSTAT. 2013 Oct 1;2(4):e26227. PMC3876437, F1

Figure 1. The classical and non-canonical models of IFNγ signaling. (A) In the classical model of IFNγ signaling, IFNγ crosslinks the IFNGR1 receptor subunit that results in allosteric changes in receptor cytoplasmic domain causing the movement of JAK2 from receptor subunit IFNGR2 to IFNGR1. The JAKs autophosphorylate and then phosphorylate IFNGR1 cytoplasmic domain. This results in binding, phosphorylation, and dimer formation of STAT1α. The dimeric STAT1α dissociates from receptor and undergoes nuclear translocation via an intrinsic NLS for specific gene activation. (B) The non-canonical model of IFNγ signaling involves IFNγ binding to receptor extracellular domain, followed by movement to IFNGR1 cytoplasmic domain in conjunction with endocytosis. The cytoplasmic binding increases the affinity of JAK2 for IFNGR1, which is the basis for its movement to IFNGR1. This results in autoactivation of the JAKs, phosphorylation of IFNGR1 cytoplasmic domain, and the binding and phosphorylation of STAT1α at IFNGR1. The complex of IFNGR1/STAT1α/JAK1/JAK2 undergoes active nuclear transport where the classic polycationic NLS of IFNγ plays a key role for this transport to genes in the nucleus that are specifically activated by IFNγ. Furthermore, the JAKs associated with the specific promoters were shown to be involved in epigenetic modifications. Details of the non-canonical model are presented in the text. GAS, IFN gamma activated sequence; H3, histone H3; NPC, nuclear pore complex.

Automatic matches of the figure's words to Homo sapiens gene names (unchecked): JAK2, IFNGR1, IFNGR2, JAK1
